EC 2.8.3.25, bile-acid-CoA hydrolase (SABIO-RK enzyme)
Other names: deoxycholoyl-CoA hydrolase
Class: Transferases > Transferring sulfur-containing groups > CoA-transferases

Reactions measured:
- H2O + Choloyl-CoA <-> Coenzyme A + 3alpha,7alpha,12alpha-Trihydroxy-5beta-cholanate